# angiomotin
KEGG ortholog K16819
Symbol: AMOT

[Pathways]
  Hippo signaling pathway (map04390)
  Tight junction (map04530)

[Genes in model organisms]
  Homo sapiens (human): AMOT
  Mus musculus (house mouse): Amot
  Rattus norvegicus (rat): Amot
  Danio rerio (zebrafish): amot

[References]
  Zhao B et al. Angiomotin is a novel Hippo pathway component that inhibits YAP oncoprotein. Genes Dev 25:51-63 (2011) doi:10.1101/gad.2000111
  Sugihara-Mizuno Y et al. Molecular characterization of angiomotin/JEAP family proteins: interaction with MUPP1/Patj and their endogenous properties. Genes Cells 12:473-86 (2007) doi:10.1111/j.1365-2443.2007.01066.x
  Troyanovsky B et al. Angiomotin: an angiostatin binding protein that regulates endothelial cell migration and tube formation. J Cell Biol 152:1247-54 (2001) doi:10.1083/jcb.152.6.1247
